An enzyme

## Reaction
* (S)-lactate = (R)-lactate

## Reactions in KEGG
* (S)-Lactate <=> (R)-Lactate (R01450)

## Substrates
* (S)-lactate

## Products
* (R)-lactate

## Pathways
* Pyruvate metabolism (map00620)
* Metabolic pathways (map01100)

The enzyme described above: lactate racemase
EC 5.1.2.1
Class: Isomerases > Racemases and epimerases > Acting on hydroxy acids and derivatives
Systematic name: lactate racemase
Also called: lacticoracemase; hydroxyacid racemase; lactic acid racemase; larA (gene name)

## Comment
* The enzyme has been characterized from the bacterium Lactobacillus plantarum and appears to be restricted to lactic acid bacteria. It contains a unique nickel-containing cofactor, pyridinium-3-thioamide-5-thiocarboxylate mononucleotide Ni pincer complex.

## Orthologs
* lactate racemase (larA, K22373)

## History
* EC 5.1.2.1 created 1961

## References
* HUENNEKENS FM et al. Studies on the cyclophorase system. XVII. The occurrence and properties of an alpha-hydroxy acid racemose. Arch Biochem 30:77-89 (1951) PMID:14800428
* Kitahara K et al. Racemase I cell-free racemase. Enzymologia 15:259-266 (1953)
* Goffin P et al. Lactate racemization as a rescue pathway for supplying D-lactate to the cell wall biosynthesis machinery in Lactobacillus plantarum. J Bacteriol 187:6750-61 (2005) PMID:16166538
* Desguin B et al. Lactate racemase is a nickel-dependent enzyme activated by a widespread maturation system. Nat Commun 5:3615 (2014) PMID:24710389
* Desguin B et al. METALLOPROTEINS. A tethered niacin-derived pincer complex with a nickel-carbon bond in lactate racemase. Science 349:66-9 (2015) PMID:26138974
* Yu MJ and Chen SL. From NAD+ to Nickel Pincer Complex: A Significant Cofactor Evolution Presented by Lactate Racemase. Chemistry 23:7545-7557 (2017) PMID:28374531
